4-aminobutanoate degradation II

Source: MetaCyc pathway diagram

Identifier: PWY-6537

Processes:
1. 2-oxoglutarate + 4-aminobutanoate <=> succinate semialdehyde + glu
   catalysed by: GabT; GABA-T (needs or is activated by PLP [mitochondrial matrix]) (inhibited by vigabatrin [mitochondrial matrix]); YGR019W; GabT (needs or is activated by PLP) (inhibited by carboxymethoxylamine, gabaculine, Hg2+, phenylhydrazine, N-ethylmaleimide, hydroxylamine, 5,5'-dithio-bis-2-nitrobenzoate); PuuE
2. H2O + NADP+ + succinate semialdehyde => 2 H+ + NADPH + succinate
   catalysed by: Sad; GabD; GabD (inhibited by 3-methylbenzaldehyde); succinate-semialdehyde dehydrogenase; Rv0234c (needs or is activated by Mg2+)
